Multifaceted roles of TGFB signaling in BBB integrity
Blood–brain barrier disruption: a pervasive driver and mechanistic link between traumatic brain injury and Alzheimer's disease. Bryan Sun, et al. Transl Neurodegener. 2025;14(NA). PMC11938631, F3

Multifaceted roles of TGF-β signaling in BBB integrity. In the canonical pathway, TGF-β binding to the TGFBR1 and TGFBR2 receptors leads to the phosphorylation and activation of TGFBR1. Activated TGFBR1 then phosphorylates SMAD2 and SMAD3. These phosphorylated SMADs form a complex with SMAD4 and translocate to the nucleus, where they regulate gene expression. Activation of TGF-β signaling can regulate multiple aspects of BBB Integrity: impacting transcytosis, expression of junction proteins, interactions between endothelial cells and pericytes, and endothelial-to-mesenchymal transition (EndoMT). The effects of TGF-β signaling activation are highly context-dependent. Dysregulated TGF-β signaling after TBI and in AD impairs BBB integrity. Created with BioRender.com

Text mining of the figure suggests these Homo sapiens genes: SMAD2, SMAD3, SMAD4, TGFBR1, TGFBR2
